Carbonyl reductase [NADPH] 1 (CBR1, UniProt P16152)

Organism: Homo sapiens
EC: 1.1.1.184; 1.1.1.197; 1.1.1.189

Function:
NADPH-dependent reductase with broad substrate specificity. Catalyzes the reduction of a wide variety of carbonyl compounds including quinones, prostaglandins, menadione, plus various xenobiotics. Catalyzes the reduction of the antitumor anthracyclines doxorubicin and daunorubicin to the cardiotoxic compounds doxorubicinol and daunorubicinol. Can convert prostaglandin E2 to prostaglandin F2-alpha. Can bind glutathione, which explains its higher affinity for glutathione-conjugated substrates. Catalyzes the reduction of S-nitrosoglutathione.

Reactions catalysed:
Prostaglandin E2 + NADPH => Prostaglandin F2a + NADP
Dyspropterin + NADP => 6-Lactoyltetrahydropterin + NADPH
Sepiapterin + NADP <= 7,8-Dihydroneopterin + NADPH
Doxorubicin + NADPH => Doxorubicinol + NADP